Organism: Pseudomonas aeruginosa PAO1
Location: Outer Membrane
General function: type IV pilus-dependent motility

## Gene Ontology
Process: type IV pilus-dependent motility

Protein: type 4 fimbrial biogenesis protein PilY1 (pilY1, PA4554)